Pathway figure: WSA2 (a) catabolism and (b) anabolism
Paper: Chasing the elusive Euryarchaeota class WSA2: genomes reveal a uniquely fastidious methyl-reducing methanogen. Masaru Konishi Nobu, et al. ISME J. 2016 Oct;10(10):2478-2487. PMC5030686, F3

Caption: WSA2 (a) catabolism and (b) anabolism. (a) WSA2 has genes for H2 oxidation through electron-bifurcating hydrogenase (HdrABC–MvhDGA) and H2 cycling by energy-converting hydrogenase (EhbA-Q); CO oxidation by carbon monoxide dehydrogenase (CODH); and methylated thiol reduction and methanogenesis by methylated thiol Coenzyme M methyltransferase corrinoid fusion protein (MtsA) and methyl coenzyme M reductase (McrABG). The proton motive force (or cation gradient) generated by Ehb can support ATP production by ATP synthase. (b) Malonate decarboxylase and acetyl-CoA synthetase can convert malonate and acetate into acetyl-CoA for downstream co-assimilation with CO2 (bolded) through pyruvate:ferredoxin oxidoreductase, pyruvate carboxylase and tricarboxylic acid (TCA) cycle. As identified for other heterotrophic methanogens, WSA2 does not encode the glyoxylate shunt for acetate assimilation (gray with dotted line). The methylmalonyl-CoA pathway can facilitate co-assimilation of propionate and CO2 also into the TCA cycle. WSA2 can use key TCA cycle intermediates (pink) as building blocks for biosynthesis.
